Identification of Alp1U and Lom6 as epoxy hydrolases and implications for kinamycin and lomaiviticin biosynthesis
Identification of Alp1U and Lom6 as epoxy hydrolases and implications for kinamycin and lomaiviticin biosynthesis. Bin Wang, et al. Nat Commun. 2015;6:7674. PMC4506494, Figure 1
